Organism: Homo sapiens
Source: UniProt family, family

Members (3):
MRFAP1, MRFAP1L1, MRFAP1L2

Category: MORF4 family-associated protein